L-threonine degradation via oxydo-reductase pathway in Vibrio cholerae serotype O1 (strain ATCC 39541 / Classical Ogawa 395 / O395)

Class: Amino-acid degradation

Sub-pathway: glycine from L-threonine
Step 1 of 2: L-threonine 3-dehydrogenase, gene tdh (VC0395_0353), UniProt A5F0N6, EC 1.1.1.103
  L-threonine + NAD(+) = (2S)-2-amino-3-oxobutanoate + NADH + H(+) [RHEA:13161]
  Cofactors: Zn(2+)
  Location: Cytoplasm
  Function: Catalyzes the NAD(+)-dependent oxidation of L-threonine to 2-amino-3-ketobutyrate.
  Evidence for the pathway: by sequence model
